MNXR205159: reaction in the MetaNetX namespace

Reaction: 1-Acylglycerol-3P-Ld-Sm-Pool + ADP = 1-Acylglycerol-Ld-Sm-Pool + ATP
Not balanced or not checked.
Compounds:
- 1-Acylglycerol-3P-Ld-Sm-Pool (MNXM1563661; vmhM:HC02042), C4H8O7P*, charge 0, SMILES [*]C(=O)OC[C@@H](O)COP(=O)(O)O
- ADP (MNXM40333; chebi:456216), C10H12N5O10P2, charge -3, SMILES NC1=NC=NC2=C1N=CN2[C@@H]1O[C@H](COP(=O)([O-])OP(=O)([O-])[O-])[C@@H](O)[C@H]1O
- 1-Acylglycerol-Ld-Sm-Pool (MNXM1563685; vmhM:HC02076), C4H7O4*, charge 0, SMILES [*]C(=O)OCC(O)CO
- ATP (MNXM3; chebi:30616), C10H12N5O13P3, charge -4, SMILES NC1=NC=NC2=C1N=CN2[C@@H]1O[C@H](COP(=O)([O-])OP(=O)([O-])OP(=O)([O-])[O-])[C@@H](O)[C@H]1O

The same reaction in each source database:
- VMH HMR_0678: ATP + 1-Acylglycerol-Ld-Sm-Pool => h + ADP + 1-Acylglycerol-3P-Ld-Sm-Pool
